Glycolysis in Xanthomonas citri (Xanthomonas campestris pv. citri)

Class: Carbohydrate degradation

Sub-pathway: D-glyceraldehyde 3-phosphate and glycerone phosphate from D-glucose
Step 2 of 4: Glucose-6-phosphate isomerase, gene pgi, UniProt P0A0T1, EC 5.3.1.9
  alpha-D-glucose 6-phosphate = beta-D-fructose 6-phosphate [RHEA:11816]
  Location: Cytoplasm
  Function: Catalyzes the reversible isomerization of glucose-6-phosphate to fructose-6-phosphate.
  Function: Required for pathogenicity.
  Evidence for the pathway: by sequence model
